Organism: Homo sapiens
Source: DisGeNet, disease

Members (3):
AKR1C1, AKR1C2, AKR1C3

Category: Neoplasms, Hormone-Dependent